PFKL: innate immunity interactions
Curated in InnateDB. Organism: Homo sapiens.

RNF2 (RING1B) physically associates with PFKL (physical association). coimmunoprecipitation, epithelial cell, prostate gland, PMID 24457600